THC induces apoptosis in Jurkat cells via three different mechanisms
Cannabinoid-induced apoptosis in immune cells as a pathway to immunosuppression. Sadiye Amcaoglu Rieder, et al. Immunobiology. ;215(8):598-605. PMC3005548, F2

THC induces apoptosis in Jurkat cells via three different mechanisms. (1) THC binds to CB1 and CB2, and leads to ceramide synthesis by serine palmitoyltransferase. (2) Ceramide enters the mitochondria and results in cytochrome c leakage into the cytosol. (3) Cytochrome c combines with Apaf-1, caspase 9, and forms the apoptosome. (4) The apoptosome converts procaspase 3 to active caspase 3, resulting in apoptosis. THC also activates the extrinsic pathway (caspases 8 and 10), and inhibits Raf/Mek/Erk pathway. The inhibition of the cell survival pathway leads to dephosphorylation of Bad, and translocation of this Bcl-2 protein into the mitochondria, and subsequently to apoptosis.
